5-nitroso-8-quinolinol
Homo sapiens, Comparative Toxicogenomics Database, MeSH C510786

5-nitroso-8-quinolinol results in decreased expression of protein:
- E2F1, MYC (PMID 16497787)

5-nitroso-8-quinolinol results in decreased expression of protein modified form:
- RB1 (PMID 16497787)

Interactions in context:
- Acetylcysteine inhibits the reaction [5-nitroso-8-quinolinol results in decreased expression of E2F1 protein] (PMID 16497787)
- Acetylcysteine inhibits the reaction [5-nitroso-8-quinolinol results in decreased expression of MYC protein] (PMID 16497787)
- Acetylcysteine inhibits the reaction [5-nitroso-8-quinolinol results in decreased expression of RB1 protein modified form] (PMID 16497787)

Effects on cell and tissue processes:
- 5-nitroso-8-quinolinol results in increased apoptotic process, in Breast, Cell Line, Tumor (PMID 16497787)
- Acetylcysteine inhibits the reaction [5-nitroso-8-quinolinol results in increased apoptotic process], in Breast, Cell Line, Tumor (PMID 16497787)
- 5-nitroso-8-quinolinol results in increased cell differentiation, in Breast, Cell Line, Tumor (PMID 16497787)
- 5-nitroso-8-quinolinol results in decreased cell population proliferation, in Breast, Cell Line, Tumor (PMID 16497787)
- 5-nitroso-8-quinolinol results in increased DNA catabolic process, in Breast, Cell Line, Tumor (PMID 16497787)
- Acetylcysteine inhibits the reaction [5-nitroso-8-quinolinol results in increased DNA catabolic process], in Breast, Cell Line, Tumor (PMID 16497787)
- 5-nitroso-8-quinolinol results in increased response to oxidative stress, in Breast, Cell Line, Tumor (PMID 16497787)
